heme biosynthesis I (aerobic)

Organism: Arabidopsis thaliana
Source: AraCyc 15.0

Identifier: HEME-BIOSYNTHESIS-II
Pathway class: Heme b Biosynthesis
Linked pathways: protoporphyrin IX -> 3,8-divinyl-chlorophyllide a biosynthesis I (aerobic, light-dependent); ferroheme b -> heme b + (2E,6E)-farnesyl diphosphate + H2O => heme o + diphosphate; uroporphyrinogen-III -> siroheme biosynthesis -> tetrapyrrole biosynthesis I (from glutamate)
Evidence: experimental
References: PMID 13680202, 12177321, 16093570, 17416636, 9006913, 8982084

Summary:
General background: Heme (protoheme, heme b) is an iron-containing prosthetic group found in many essential proteins including cytochromes and heme-containing globins. It is a porphyrin member of the cyclic tetrapyrroles. It is biosynthesized as protoheme, but different derivatives of protoheme can be formed that differ in modifications to the porphyrin ring, including how it is bound to the protein, such as for instance in heme o or heme d. 

The protoheme biosynthetic pathway shown here for plants is generally found in archae and some bacteria (including ECOLI) [PMID 13680202] [PMID 12177321] [PMID 16093570]. In all these organisms the tetrapyrrole biosynthesis pathway starts with glutamate (see tetrapyrrole biosynthesis I (from glutamate)). Plants biosynthesize heme and compounds derived from heme via glutamate for various biological functions such as photosynthetic and respiratory cytochromes (energy transduction), oxidases (catalase, peroxidase) employed for scavenging reactive oxygen species (ROS), hemoglobin including leghemoglobin (oxygen homeostasis) and cytochrome P450 for the production of specialized (secondary) metabolites [PMID 17416636].

There is a similar pathway for the biosynthesis of heme in E.coli and several other species of bacteria. However, it includes an enzyme, anaerobic coproporphyrinogen III oxidase (EC 1.3.99.22), that can catalyze the transition from coproporphyrinogen III to protoporphyrinogen IX without the need for molecular oxygen. This enzyme is found in many bacteria, but does not appear to be present in archaea or eukarya (the only reference for the enzyme in a eukaryote is in the organism Tetrahymena thermophila, but this finding is based on sequence analysis alone, and has not been verified biochemically) [PMID 12114526]. 

About the pathway: There are several branchpoints along the way from glutamate to heme that give rise to various other essential, structural related compounds of heme. One branch point at uroporphyrinogen-III leads to biosynthesis of siroheme (see siroheme biosynthesis), a heme-like prosthetic group that is found in only two but indispensable plant enzymes, sulfite and nitrite reductases [PMID 9006913]. 

A second branch point at protoporphyrin IX leads to biosynthesis of chlorophyll in plants (see 3,8-divinyl-chlorophyllide a biosynthesis I (aerobic, light-dependent)) and bacteriochlorophyll in photosynthetic bacteria. Two enzymes at that branchpoint, i.e. ferrochelatase [PMID 17416636] and Mg-chelatase decide whether protoporphyrin IX is channeled towards Mg-containing chlorophyllides or Fe-containing hemes. The two ferrochelatases (FC1 and FC2) found in Arabidopsis thaliana have been identified and characterized. The difference in expression pattern and localization between the two ferrochelatases has been interpreted as a division of the corresponding function. FC1 has been shown to be co-expressed with the entry enzyme of the tetrapyrrole biosynthesis I (from glutamate), i.e. glutamyl-tRNA reductase (HEMA2) and is involved under normal conditions in heme biosynthesis in non-photosynthetic tissues. However, under oxidative stress, FC1 together with HEMA2 is induced in photosynthetic tissues and contributes to heme supply for defensive hemoproteins such as cytochrome P450's. The other cooperative pair, i.e. FC2 and HEMA1 is involved under normal conditions in heme biosynthesis in photosynthetic tissues [PMID 17416636].

Two more enzymes involved in the heme biosynthesis have been characterized in Arabidopsis thaliana so far. Coproporphyrinogen III oxidase, which forms protoporphyrinogen IX by oxidative decarboxylation and protoporphyrinogen oxidase generating protoporphyrin IX the aforementioned branchpoint compound of the pathway [PMID 8982084].

Reactions in order:
1. uroporphyrinogen-III + 4 H+ => 4 CO2 + coproporphyrinogen III (EC 4.1.1.37; UROGENDECARBOX-RXN)
   enzyme: uroporphyrinogen decarboxylase, encoded by AT2G40490.1, AT3G14930.1; evidence: computational
2. coproporphyrinogen III + oxygen + 2 H+ => protoporphyrinogen IX + 2 CO2 + 2 H2O (EC 1.3.3.3; RXN0-1461)
   enzyme: coproporphyrinogen III oxidase, encoded by HEMF1 (AT1G03475.1); evidence: experimental. Note: The reaction stoichiometry has been experimentally determined using aerobic coproporphyrinogen oxidase from the yeast Saccharomyces cerevisiae [PMID 9251002].  The enzyme commission presents the following reaction for EC 1.3.3.3: coproporphyrinogen-III + O2 = protoporphyrinogen-IX + 2 CO2 The reaction as listed by the enzyme commission differs from the experimentally verified equation.  The reaction stoichiometry has been experimentally determined using aerobic coproporphyrinogen oxidase from the yeast Saccharomyces cerevisiae [PMID 9251002].  The enzyme commission presents the following reaction for EC 1.3.3.3: coproporphyrinogen-III + O2 = protoporphyrinogen-IX + 2 CO2 The reaction as listed by the enzyme commission differs from the experimentally verified equation.
   enzyme: coproporphyrinogen oxidase, encoded by AT4G03205.2; evidence: computational
3. protoporphyrinogen IX + 3 oxygen => protoporphyrin IX + 3 hydrogen peroxide (EC 1.3.3.4; PROTOPORGENOXI-RXN)
   enzyme: protoporphyrinogen oxidase, encoded by AT1G56000.1, AT5G14220.4, AT3G04650.1; evidence: computational
   enzyme: protoporphyrinogen oxidase, encoded by PPOX (AT4G01690.1); inhibited by acifluorfen; evidence: experimental, PMID 8982084. Note: The ICS of the diphenylester-type herbicide, acifluorfen, for the activity of PPOX was estimated at 800 nM [PMID 8982084].
4. protoporphyrin IX + Fe2+ => ferroheme b + 2 H+ (EC 4.99.1.1; PROTOHEMEFERROCHELAT-RXN)
   enzyme: ferrochelatase, encoded by AT2G30390.2; evidence: computational, experimental, PMID 9753778, 12374307, 17416636, 11602264
   enzyme: ferrochelatase, encoded by AT5G26030.1; evidence: computational, experimental, PMID 12374307, 17416636, 9753778, 11602264, 8175771

Genes (10): HEME2, HEME1, LIN2, hemf2, AT1G56000, HEMG2, AT3G04650, PPOX, FC2, FC1
